RHEA:85359: 3-oxoglutarate + 1-methylpyrrolinium + H(+) = 4-(1-methylpyrrolidin-2-yl)-3-oxobutanoate + CO2

Left side:
- 3-oxoglutarate [3-oxoglutarate(2−)]: CHEBI:234323; formula C5H4O5, charge -2; SMILES O=C([O-])CC(=O)CC(=O)[O-]
- 1-methylpyrrolinium: CHEBI:27435; formula C5H10N, charge 1; SMILES C[N+]1=CCCC1
- H(+) [hydron]: CHEBI:15378; formula H, charge 1; SMILES [H+]
Right side:
- 4-(1-methylpyrrolidin-2-yl)-3-oxobutanoate: CHEBI:234325; formula C9H15NO3, charge 0; SMILES C[NH+]1CCCC1CC(=O)CC(=O)[O-]
- CO2 [carbon dioxide]: CHEBI:16526; formula CO2, charge 0; SMILES O=C=O
Reaction SMILES (left to right): O=C([O-])CC(=O)CC(=O)[O-].C[N+]1=CCCC1.[H+]>>C[NH+]1CCCC1CC(=O)CC(=O)[O-].O=C=O
Status: approved, chemically balanced.
Cross-references: MetaCyc RXN-22717
Comment: This reaction can occur spontaneously.

Literature: PMID:31492848
